RECON1: Nucleotides
Organism: Homo sapiens
167 reactions and 107 genes.

1. Cytidylate kinase (CMP),mitochondrial, EC 2.7.4.25, 2.7.4.14
   ATP + CMP <=> ADP + CDP  (mitochondria)
   Rhea 11603, 11601; KEGG R00512; MetaNetX MNXR97047

2. ATP:CDP phosphotransferase, mitochondria, EC 2.7.4.6
   ATP + CDP <=> ADP + CTP  (mitochondria)
   Genes: NME4
   Rhea 25240, 25239; KEGG R00570; MetaNetX MNXR101936

3. Cytidylate kinase (CMP),nuclear, EC 2.7.4.25, 2.7.4.14
   ATP + CMP <=> ADP + CDP  (nucleus)
   Genes: CMPK1
   Rhea 11603, 11601; KEGG R00512; MetaNetX MNXR97047

4. Cytidylate kinase (dCMP,CTP),nuclear
   CTP + DCMP <=> CDP + DCDP  (nucleus)
   Genes: CMPK1
   MetaNetX MNXR97054

5. Cytidylate kinase (CMP),nuclear
   CMP + GTP <=> CDP + GDP  (nucleus)
   Genes: CMPK1
   MetaNetX MNXR97056

6. Cytidylate kinase (CMP,CTP),nuclear
   CMP + CTP <=> 2 CDP  (nucleus)
   Genes: CMPK1
   MetaNetX MNXR96876

7. Cytidylate kinase (CMP,UTP),nuclear
   CMP + UTP <=> CDP + UDP  (nucleus)
   Genes: CMPK1
   MetaNetX MNXR97058

8. Cytidylate kinase (CMP,dATP),nuclear
   CMP + DATP <=> CDP + DADP  (nucleus)
   Genes: CMPK1
   MetaNetX MNXR97059

9. Cytidylate kinase (CMP,dCTP),nuclear
   CMP + DCTP <=> CDP + DCDP  (nucleus)
   Genes: CMPK1
   MetaNetX MNXR97060

10. Cytidylate kinase (CMP,dGTP),nuclear
   CMP + DGTP <=> CDP + DGDP  (nucleus)
   Genes: CMPK1
   MetaNetX MNXR97048

11. Nucleoside-diphosphate kinase (ATP:CDP),nuclear, EC 2.7.4.6
   ATP + CDP <=> ADP + CTP  (nucleus)
   Genes: (NME1 and NME2) or (NME2 and NME1)
   Rhea 25240, 25239; KEGG R00570; MetaNetX MNXR101936

12. UMP kinase (CTP),nuclear
   CTP + UMP <=> CDP + UDP  (nucleus)
   Genes: CMPK1
   MetaNetX MNXR105119

13. Cytidylate kinase (dCMP,dGTP),nuclear
   DCMP + DGTP <=> DCDP + DGDP  (nucleus)
   Genes: CMPK1
   MetaNetX MNXR97049

14. Cytidylate kinase (dCMP,CTP),nuclear
   DCMP + UTP <=> DCDP + UDP  (nucleus)
   Genes: CMPK1
   MetaNetX MNXR97052

15. Cytidylate kinase (dCMP),nuclear, EC 2.7.4.13, 2.7.4.14, 2.7.4.25
   ATP + DCMP <=> ADP + DCDP  (nucleus)
   Genes: CMPK1
   Rhea 25096, 25094; KEGG R01665; MetaNetX MNXR97053

16. Cytidylate kinase (dCMP,GTP),nuclear
   DCMP + GTP <=> DCDP + GDP  (nucleus)
   Genes: CMPK1
   MetaNetX MNXR97057

17. Cytidylate kinase (dCMP,dCTP),nuclear
   DCMP + DCTP <=> 2 DCDP  (nucleus)
   Genes: CMPK1
   MetaNetX MNXR97050

18. Cytidylate kinase (dCMP,dATP),nuclear
   DATP + DCMP <=> DADP + DCDP  (nucleus)
   Genes: CMPK1
   MetaNetX MNXR97051

19. Nucleoside-diphosphate kinase (ATP:dADP), nuclear, EC 2.7.4.6
   ATP + DADP <=> ADP + DATP  (nucleus)
   Genes: (NME1 and NME2) or (NME1 and NME2)
   Rhea 27675, 27674; KEGG R01137; MetaNetX MNXR101940

20. UMP kinase (dATP),nuclear
   DATP + UMP <=> DADP + UDP  (nucleus)
   Genes: CMPK1
   MetaNetX MNXR105122

21. Nucleoside-diphosphate kinase (ATP:dCDP), nuclear, EC 2.7.4.6
   ATP + DCDP <=> ADP + DCTP  (nucleus)
   Genes: (NME2 and NME1) or (NME1 and NME2)
   Rhea 27678, 27681; KEGG R02326; MetaNetX MNXR101939

22. UMP kinase (dCTP),nuclear
   DCTP + UMP <=> DCDP + UDP  (nucleus)
   Genes: CMPK1
   MetaNetX MNXR105123

23. Nucleoside-diphosphate kinase (ATP:dGDP), nuclear, EC 2.7.4.6
   ATP + DGDP <=> ADP + DGTP  (nucleus)
   Genes: (NME2 and NME1) or (NME2 and NME1)
   Rhea 27692, 27690; KEGG R01857; MetaNetX MNXR96118

24. UMP kinase (dGTP),nuclear
   DGTP + UMP <=> DGDP + UDP  (nucleus)
   Genes: CMPK1
   MetaNetX MNXR105124

25. Cytidylate kinase (CMP)(GTP)
   CMP + GTP <=> CDP + GDP  (cytosol)
   Genes: AK5 or AK5
   MetaNetX MNXR97056

26. Adenylate kinase
   CTP + DCMP <=> CDP + DCDP  (cytosol)
   Genes: CMPK1
   MetaNetX MNXR97054

27. Adenylate kinase
   CMP + CTP <=> 2 CDP  (cytosol)
   Genes: CMPK1
   MetaNetX MNXR96876

28. Cytidylate kinase (CMP,UTP)
   CMP + UTP <=> CDP + UDP  (cytosol)
   Genes: CMPK1
   MetaNetX MNXR97058

29. Cytidylate kinase (CMP,dATP)
   CMP + DATP <=> CDP + DADP  (cytosol)
   Genes: CMPK1
   MetaNetX MNXR97059

30. Cytidylate kinase (CMP,dCTP)
   CMP + DCTP <=> CDP + DCDP  (cytosol)
   Genes: CMPK1
   MetaNetX MNXR97060

31. Cytidylate kinase (CMP), EC 2.7.4.25, 2.7.4.14
   ATP + CMP <=> ADP + CDP  (cytosol)
   Genes: CMPK1
   Rhea 11603, 11601; KEGG R00512; MetaNetX MNXR97047

32. Cytidylate kinase (CMP,dGTP)
   CMP + DGTP <=> CDP + DGDP  (cytosol)
   Genes: CMPK1
   MetaNetX MNXR97048

33. Nucleoside-diphosphate kinase (ATP:CDP), EC 2.7.4.6
   ATP + CDP <=> ADP + CTP  (cytosol)
   Genes: NME7 or (NME1 and NME2) or NME7 or NME3 or NME6 or (NME1 and NME2)
   Rhea 25240, 25239; KEGG R00570; MetaNetX MNXR101936

34. UMP kinase (CTP)
   CTP + UMP <=> CDP + UDP  (cytosol)
   Genes: CMPK1
   MetaNetX MNXR105119

35. Ribonucleoside-diphosphate reductase (CDP), EC 1.17.4.1
   CDP + Reduced thioredoxin => DCDP + H2O + Oxidized thioredoxin  (cytosol)
   Genes: RRM1 and RRM2
   KEGG R02024; MetaNetX MNXR104064

36. Cytidylate kinase (dCMP,UTP)
   DCMP + UTP <=> DCDP + UDP  (cytosol)
   Genes: CMPK1
   MetaNetX MNXR97052

37. Cytidylate kinase (dCMP), EC 2.7.4.13, 2.7.4.14, 2.7.4.25
   ATP + DCMP <=> ADP + DCDP  (cytosol)
   Genes: CMPK1
   Rhea 25096, 25094; KEGG R01665; MetaNetX MNXR97053

38. Cytidylate kinase (dCMP)(GTP)
   DCMP + GTP <=> DCDP + GDP  (cytosol)
   Genes: AK5 or AK5
   MetaNetX MNXR97057

39. Cytidylate kinase (dCMP,dGTP)
   DCMP + DGTP <=> DCDP + DGDP  (cytosol)
   Genes: CMPK1
   MetaNetX MNXR97049

40. Cytidylate kinase (dCMP,dCTP)
   DCMP + DCTP <=> 2 DCDP  (cytosol)
   Genes: CMPK1
   MetaNetX MNXR97050

41. Cytidylate kinase (dCMP,dATP)
   DATP + DCMP <=> DADP + DCDP  (cytosol)
   Genes: CMPK1
   MetaNetX MNXR97051

42. Adenylate kinase (d form)
   DAMP + DATP <=> 2 DADP  (cytosol)
   Genes: AK5 or AK5
   MetaNetX MNXR95454

43. Nucleoside-diphosphate kinase (ATP:dADP), EC 2.7.4.6
   ATP + DADP <=> ADP + DATP  (cytosol)
   Genes: NME6 or NME7 or (NME1 and NME2) or NME3 or NME7 or (NME2 and NME1)
   Rhea 27675, 27674; KEGG R01137; MetaNetX MNXR101940

44. UMP kinase (dATP)
   DATP + UMP <=> DADP + UDP  (cytosol)
   Genes: CMPK1
   MetaNetX MNXR105122

45. Nucleoside-diphosphatase (dCDP), EC 3.6.1.6, 3.6.1.12
   DCDP + H2O => DCMP + H+ + Phosphate  (cytosol)
   KEGG R01667; MetaNetX MNXR101930

46. Nucleoside-diphosphate kinase (ATP:dCDP), EC 2.7.4.6
   ATP + DCDP <=> ADP + DCTP  (cytosol)
   Genes: NME6 or NME7 or NME3 or (NME1 and NME2) or (NME1 and NME2) or NME7
   Rhea 27678, 27681; KEGG R02326; MetaNetX MNXR101939

47. UMP kinase (dCTP)
   DCTP + UMP <=> DCDP + UDP  (cytosol)
   Genes: CMPK1
   MetaNetX MNXR105123

48. Deoxyguanylate kinase (dGMP:ATP), EC 2.7.4.13, 2.7.4.12, 2.7.4.8
   ATP + DGMP <=> ADP + DGDP  (cytosol)
   Genes: GUK1
   Rhea 12697, 12699; KEGG R02090; MetaNetX MNXR97320

49. Nucleoside-diphosphate kinase (ATP:dGDP), EC 2.7.4.6
   ATP + DGDP <=> ADP + DGTP  (cytosol)
   Genes: NME7 or NME6 or (NME1 and NME2) or NME7 or NME3 or (NME2 and NME1)
   Rhea 27692, 27690; KEGG R01857; MetaNetX MNXR96118

50. UMP kinase (dGTP)
   DGTP + UMP <=> DGDP + UDP  (cytosol)
   Genes: CMPK1
   MetaNetX MNXR105124

51. Thioredoxin reductase (NADPH), EC 1.8.1.9, 1.6.4.5
   H+ + NADPH + Oxidized thioredoxin => NADP+ + Reduced thioredoxin  (cytosol)
   Genes: TXNRD1 or TXNRD1 or TXNRD1 or TXNRD1
   KEGG R02016; MetaNetX MNXR104766

52. Ribonucleoside-diphosphate reductase (ADP), EC 1.17.4.1
   ADP + Reduced thioredoxin => DADP + H2O + Oxidized thioredoxin  (cytosol)
   Genes: RRM1 and RRM2
   KEGG R02017; MetaNetX MNXR104060

53. Ribonucleoside-diphosphate reductase (GDP), EC 1.17.4.1
   GDP + Reduced thioredoxin => DGDP + H2O + Oxidized thioredoxin  (cytosol)
   Genes: RRM1 and RRM2
   KEGG R02019; MetaNetX MNXR104062

54. Ribonucleoside-diphosphate reductase (UDP), EC 1.17.4.1
   Reduced thioredoxin + UDP => DUDP + H2O + Oxidized thioredoxin  (cytosol)
   Genes: RRM1 and RRM2
   KEGG R02018; MetaNetX MNXR104066

55. Nucleoside-diphosphatase (dUDP), EC 3.6.1.23
   DUDP + H2O => DUMP + H+ + Phosphate  (cytosol)
   Genes: DTYMK
   MetaNetX MNXR101932

56. Thymidylate synthase, EC 2.1.1.45
   DUMP + 5,10-Methylenetetrahydrofolate => 7,8-Dihydrofolate + DTMP  (cytosol)
   Genes: TYMS
   Rhea 12106, 12104; KEGG R02101; MetaNetX MNXR104889

57. DTMP kinase, EC 2.7.4.13, 2.7.4.12, 2.7.4.9
   ATP + DTMP <=> ADP + DTDP  (cytosol)
   Genes: DTYMK
   Rhea 13520, 13518; KEGG R02094; MetaNetX MNXR97804

58. Nucleoside-diphosphate kinase (ATP:dTDP), EC 2.7.4.6
   ATP + DTDP <=> ADP + DTTP  (cytosol)
   Genes: NME7 or NME6 or (NME1 and NME2) or NME3 or NME7 or (NME2 and NME1)
   Rhea 27682, 27684; KEGG R02093; MetaNetX MNXR101937

59. Nucleoside-diphosphate kinase (ATP:dUDP), EC 2.7.4.6
   ATP + DUDP <=> ADP + DUTP  (cytosol)
   Genes: NME7 or NME6 or (NME2 and NME1) or NME7 or NME3 or (NME2 and NME1)
   Rhea 28584, 28583; KEGG R02331; MetaNetX MNXR101938

60. Deoxyadenosine deaminase, extracellular, EC 3.5.4.4
   Deoxyadenosine + H2O + H+ => Deoxyinosine + Ammonium  (extracellular space)
   Genes: ADA
   Rhea 28193, 28190; KEGG R02556; MetaNetX MNXR97076

61. Adenylate kinase, EC 2.7.4.3
   AMP + ATP <=> 2 ADP  (cytosol)
   Genes: AK5 or AK1 or AK7 or AK5
   Rhea 12975, 12973; KEGG R00127; MetaNetX MNXR95450

62. Adenylate kinase  mitochondrial, EC 2.7.4.3
   AMP + ATP <=> 2 ADP  (mitochondria)
   Genes: AK2 or AK2 or AK2 or AK4 or AK4 or AK4
   Rhea 12975, 12973; KEGG R00127; MetaNetX MNXR95450

63. Adentylate kinase (GTP), EC 2.7.4.10, 2.7.4.4
   AMP + GTP <=> ADP + GDP  (cytosol)
   Genes: AK5 or AK5
   Rhea 29865, 29863; MetaNetX MNXR95452

64. Adentylate kinase  GTP, EC 2.7.4.10, 2.7.4.4
   AMP + GTP <=> ADP + GDP  (mitochondria)
   Genes: AK3
   Rhea 29865, 29863; MetaNetX MNXR95452

65. Adenylate cyclase, EC 4.6.1.1
   ATP => CAMP + Diphosphate  (cytosol)
   Genes: ADCY8 or ADCY6 or ADCY6 or ADCY10 or ADCY5 or ADCY2 or ADCY7 or ADCY1 or ADCY3 or ADCY9 or ADCY4
   Rhea 15389, 15390; KEGG R00089; MetaNetX MNXR95444

66. 3',5'-cyclic-nucleotide phosphodiesterase, EC 3.1.4.53, 3.1.4.17
   CAMP + H2O => AMP + H+  (cytosol)
   Genes: PDE4C or PDE1C or PDE4B or PDE3A or PDE3B or PDE8A or PDE1A or PDE8A or PDE3B or PDE8A or PDE2A or PDE7B or PDE8A or PDE11A or PDE10A or PDE8A or PDE7A or PDE4A or PDE7A or PDE8B or PDE4D or PDE1A or PDE1B
   Rhea 25278, 25280; KEGG R00191; MetaNetX MNXR95886

67. Adenosine kinase, mitochondria, EC 2.7.1.74, 2.7.1.20
   Adenosine + ATP => ADP + AMP + H+  (mitochondria)
   Rhea 20827, 20824; KEGG R00185; MetaNetX MNXR95456

68. ADPglucose diphosphatase, EC 3.6.1.21, 3.6.1.13, 3.6.1.9
   ADPglucose + H2O => AMP + D-Glucose 1-phosphate + 2 H+  (cytosol)
   Genes: NUDT5
   KEGG R00951; MetaNetX MNXR95478

69. ADPmannose diphosphatase, EC 3.6.1.21
   Adenosine-5'-Diphosphate-D-Mannose + H2O => AMP + 2 H+ + D-Mannose 1-phosphate  (cytosol)
   Genes: NUDT5
   MetaNetX MNXR95479

70. ADPribose diphosphatase, EC 3.6.1.13
   ADPribose + H2O => AMP + 2 H+ + Alpha-D-Ribose 5-phosphate  (cytosol)
   Genes: NUDT5
   MetaNetX MNXR95480

71. ADPribose diphosphatase (mitochondrial), EC 3.6.1.13
   ADPribose + H2O => AMP + 2 H+ + Alpha-D-Ribose 5-phosphate  (mitochondria)
   Genes: NUDT9 or NUDT9 or NUDT9
   MetaNetX MNXR95480

72. Adenosine monophosphate deaminase, EC 3.5.4.17, 3.5.4.6
   AMP + H2O + H+ => IMP + Ammonium  (cytosol)
   Genes: AMPD2 or AMPD3 or AMPD2 or AMPD2 or AMPD1
   Rhea 14777, 14779; KEGG R00181; MetaNetX MNXR95824

73. Adenylosuccinate synthase, EC 6.3.4.4
   L-Aspartate + GTP + IMP => N6-(1,2-Dicarboxyethyl)-AMP + GDP + 2 H+ + Phosphate  (cytosol)
   Genes: ADSS1 or ADSS2 or ADSS1
   Rhea 15755, 15756; KEGG R01135; MetaNetX MNXR95495

74. Adenylsuccinate lyase, EC 4.3.2.2
   N6-(1,2-Dicarboxyethyl)-AMP => AMP + Fumarate  (cytosol)
   Genes: ADSL or ADSL
   Rhea 16854, 16853; KEGG R01083; MetaNetX MNXR95493

75. IMP dehydrogenase, EC 1.1.1.205
   H2O + IMP + NAD+ => H+ + NADH + Xanthosine 5'-phosphate  (cytosol)
   Genes: IMPDH2 or IMPDH1 or IMPDH1
   Rhea 11711, 11710; KEGG R01130; MetaNetX MNXR100830

76. GMP synthase, EC 6.3.5.2
   ATP + L-Glutamine + H2O + Xanthosine 5'-phosphate => AMP + L-Glutamate + GMP + 2 H+ + Diphosphate  (cytosol)
   Genes: GMPS
   Rhea 11680, 11682; KEGG R01231; MetaNetX MNXR100384

77. Guanylate kinase (GMP:ATP), EC 2.7.4.8
   ATP + GMP <=> ADP + GDP  (cytosol)
   Genes: GUK1
   Rhea 20783, 20782; KEGG R00332; MetaNetX MNXR100144

78. GMP reductase, EC 1.7.1.7
   GMP + 2 H+ + NADPH => IMP + NADP+ + Ammonium  (cytosol)
   Genes: GMPR2 or GMPR2 or GMPR2 or GMPR
   Rhea 17186, 17188; KEGG R01134; MetaNetX MNXR100382

79. 5'-nucleotidase (GMP), EC 3.1.3.5
   GMP + H2O => Guanosine + Phosphate  (cytosol)
   Genes: NT5C2
   Rhea 27715, 27716; KEGG R01227; MetaNetX MNXR100381

80. 5'-nucleotidase (XMP), EC 3.1.3.5
   H2O + Xanthosine 5'-phosphate => Phosphate + Xanthosine  (cytosol)
   Genes: NT5C2
   Rhea 28532, 28530; KEGG R02719; MetaNetX MNXR102029

81. Purine-nucleoside phosphorylase (Xanthosine), EC 2.4.2.1, 2.4.2.-
   Phosphate + Xanthosine <=> Alpha-D-Ribose 1-phosphate + Xanthine  (cytosol)
   Genes: PNP
   Rhea 27639, 27638; KEGG R02297; MetaNetX MNXR103349

82. Purine-nucleoside phosphorylase (Adenosine), EC 2.4.2.1
   Adenosine + Phosphate <=> Adenine + Alpha-D-Ribose 1-phosphate  (cytosol)
   Genes: PNP
   Rhea 27644, 27645; KEGG R01561; MetaNetX MNXR103343

83. Ap4A hydrolase, asymmetrically, EC 3.6.1.61, 3.6.1.17
   P1,P4-Bis(5'-adenosyl) tetraphosphate + H2O => AMP + ATP + 2 H+  (cytosol)
   Genes: NUDT2 or NUDT2 or NUDT2
   Rhea 32040, 32042; KEGG R00184; MetaNetX MNXR95857

84. ATP diphosphohydrolase, EC 3.6.1.5
   ATP + 2 H2O => AMP + 2 H+ + 2 Phosphate  (extracellular space)
   Genes: ENTPD5 or ENTPD2 or ENTPD3 or ENTPD2 or ENTPD1 or ENTPD6
   Rhea 20988, 20990; KEGG R00085; MetaNetX MNXR96128

85. ATP diphosphohydrolase, EC 3.6.1.5, 3.1.3.2, 3.6.1.9, 3.6.1.53, 3.6.1.15
   ADP + H2O => AMP + H+ + Phosphate  (extracellular space)
   Genes: ENTPD3 or ENTPD2 or ENTPD5 or ENTPD2 or ENTPD1 or ENTPD6
   KEGG R00122; MetaNetX MNXR96129

86. ATP:cytidine 5'-phosphotransferase, EC 2.7.1.48, 2.7.1.213
   ATP + Cytidine => ADP + CMP + H+  (cytosol)
   Genes: UCK1 or UCK2
   Rhea 24675, 24676; KEGG R00513; MetaNetX MNXR97041

87. Cytidine kinase (ATP), mitochondrial, EC 2.7.1.48, 2.7.1.213
   ATP + Cytidine => ADP + CMP + H+  (mitochondria)
   Rhea 24675, 24676; KEGG R00513; MetaNetX MNXR97041

88. Cytidine deaminase, nuclear, EC 3.5.4.5
   Cytidine + H2O + H+ => Ammonium + Uridine  (nucleus)
   Genes: AICDA
   Rhea 16069, 16070; KEGG R01878; MetaNetX MNXR97039

89. Deoxycytidine kinase, mitochondrial (ATP), EC 2.7.1.74, 2.7.1.145, 2.7.1.213
   ATP + Deoxycytidine <=> ADP + DCMP + H+  (mitochondria)
   Rhea 46041, 46043; KEGG R01666; MetaNetX MNXR95433

90. 3',5'-bisphosphate nucleotidase, EC 3.1.3.7, 3.1.3.97
   H2O + Adenosine 3',5'-bisphosphate => AMP + Phosphate  (cytosol)
   Genes: BPNT1
   Rhea 10041, 10040; KEGG R00188; MetaNetX MNXR96321

91. Deoxycytidine kinase, nuclear (ATP), EC 2.7.1.74, 2.7.1.145, 2.7.1.213
   ATP + Deoxycytidine <=> ADP + DCMP + H+  (nucleus)
   Genes: DCK
   Rhea 46041, 46043; KEGG R01666; MetaNetX MNXR95433

92. Deoxycytidine kinase, nuclear (UTP), EC 2.7.1.74
   Deoxycytidine + UTP <=> DCMP + H+ + UDP  (nucleus)
   Genes: DCK
   Rhea 46037, 46039; MetaNetX MNXR97184

93. Deoxycytidine deaminase, nuclear, EC 3.5.4.5
   Deoxycytidine + H2O + H+ => Deoxyuridine + Ammonium  (nucleus)
   Genes: AICDA
   Rhea 13436, 13434; KEGG R02485; MetaNetX MNXR97207

94. Deoxyguanosine kinase, EC 2.7.1.74, 2.7.1.145, 2.7.1.113
   ATP + Deoxyguanosine => ADP + DGMP + H+  (mitochondria)
   Genes: DGUOK or DGUOK or DGUOK or DGUOK or DGUOK
   Rhea 19204, 19201; KEGG R01967; MetaNetX MNXR97323

95. Deoxyguanylate kinase (dGMP:dATP) (mitochondrial)
   DATP + DGMP <=> DADP + DGDP  (mitochondria)
   MetaNetX MNXR97321

96. Nucleoside-diphosphate kinase, mitochondria, EC 2.7.4.6
   ATP + DADP <=> ADP + DATP  (mitochondria)
   Genes: NME4
   Rhea 27675, 27674; KEGG R01137; MetaNetX MNXR101940

97. Nucleoside-diphosphate kinase (ATP:dGDP), mitochondrial, EC 2.7.4.6
   ATP + DGDP <=> ADP + DGTP  (mitochondria)
   Genes: NME4
   Rhea 27692, 27690; KEGG R01857; MetaNetX MNXR96118

98. Deoxyuridine kinase (ATP:Deoxyuridine), EC 2.7.1.145, 2.7.1.21
   ATP + Deoxyuridine => ADP + DUMP + H+  (cytosol)
   Genes: TK1 or TK2
   Rhea 28209, 28206; KEGG R02099; MetaNetX MNXR97817

99. Deoxyuridine phosphorylase, EC 2.4.2.3, 2.4.2.1, 2.4.2.4, 2.4.2.2
   Deoxyuridine + Phosphate <=> 2-Deoxy-D-ribose 1-phosphate + Uracil  (cytosol)
   Genes: PNP or UPP2
   Rhea 22825, 22824; KEGG R02484; MetaNetX MNXR97818

100. Guanosine kinase (mitochondrial), EC 2.7.1.73
   ATP + Guanosine => ADP + GMP + H+  (mitochondria)
   Rhea 27711, 27710; KEGG R01228; MetaNetX MNXR100432

101. Guanylate kinase (GMP:ATP), mitochondrial, EC 2.7.4.8
   ATP + GMP <=> ADP + GDP  (mitochondria)
   Rhea 20783, 20782; KEGG R00332; MetaNetX MNXR100144

102. Guanylate cyclase, EC 4.6.1.2, 4.6.1.1
   GTP => 3',5'-Cyclic GMP + Diphosphate  (cytosol)
   Genes: GUCY2C or NPR2 or NPR1 or (GUCY1B2 and GUCY1A2) or GUCY2D or NPR2 or (GUCY1A1 and GUCY1B2) or GUCY2F or (GUCY1A1 and GUCY1B1) or (GUCY1B1 and GUCY1A2)
   Rhea 13668, 13667; KEGG R00434; MetaNetX MNXR100463

103. 3',5'-cyclic-nucleotide phosphodiesterase, EC 3.1.4.35, 3.1.4.17
   3',5'-Cyclic GMP + H2O => GMP + H+  (cytosol)
   Genes: PDE9A or PDE1A or PDE9A or PDE11A or PDE9A or PDE9A or (PDE6A and PDE6B and PDE6H) or PDE5A or PDE6C or PDE9A or PDE9A or PDE3B or (PDE6G and PDE6D and PDE6A and PDE6B and PDE6C) or PDE1C or PDE5A or PDE10A or PDE9A or PDE3B or PDE9A or PDE5A or PDE9A or PDE9A or PDE9A or PDE1A or PDE9A or PDE9A or PDE9A or PDE2A or PDE9A or PDE9A or PDE9A or PDE1B or PDE3A
   Rhea 16957, 16958; KEGG R01234; MetaNetX MNXR100078

104. Insosine kinase, mitochondrial, EC 2.7.1.73
   ATP + Inosine => ADP + H+ + IMP  (mitochondria)
   Rhea 21142, 21143; KEGG R01131; MetaNetX MNXR100845

105. Nucleoside diphosphate kinase  ATPIDP, EC 2.7.4.6
   ATP + IDP <=> ADP + ITP  (cytosol)
   Genes: NME3 or (NME2 and NME1) or NME7 or (NME1 and NME2) or NME6 or NME7
   Rhea 30349, 30347; KEGG R00722; MetaNetX MNXR101941

106. Nucleoside triphosphate pyrophosphorylase (itp), EC 3.6.1.8, 3.6.1.-, 3.6.1.9
   H2O + ITP => H+ + IMP + Diphosphate  (cytosol)
   Genes: ITPA or ITPA
   Rhea 29399, 29402; KEGG R00720; MetaNetX MNXR102056

107. ATP:IDP phosphotransferase, mitochondria, EC 2.7.4.6
   ATP + IDP <=> ADP + ITP  (mitochondria)
   Genes: NME4
   Rhea 30349, 30347; KEGG R00722; MetaNetX MNXR101941

108. Nucleoside-diphosphate kinase (ATP:IDP), nuclear, EC 2.7.4.6
   ATP + IDP <=> ADP + ITP  (nucleus)
   Genes: (NME1 and NME2) or (NME2 and NME1)
   Rhea 30349, 30347; KEGG R00722; MetaNetX MNXR101941

109. Nucleoside-diphosphatase (IDP), extracellular, EC 3.6.1.6, 3.6.1.5, 3.6.1.64
   H2O + IDP => H+ + IMP + Phosphate  (extracellular space)
   Genes: CANT1
   Rhea 35209, 35210; KEGG R00961; MetaNetX MNXR100807

110. Nucleoside-diphosphatase (GDP), extracellular, EC 3.6.1.6, 3.6.1.5, 3.6.1.42
   GDP + H2O => GMP + H+ + Phosphate  (extracellular space)
   Genes: CANT1
   Rhea 22159, 22156; KEGG R00328; MetaNetX MNXR101928

111. 5'-nucleotidase (GMP), extracellular, EC 3.1.3.5
   GMP + H2O => Guanosine + Phosphate  (extracellular space)
   Genes: NT5E
   Rhea 27715, 27716; KEGG R01227; MetaNetX MNXR100381

112. Nucleoside-diphosphatase (UDP), endoplasmic reticulum, EC 3.6.1.6, 3.6.1.5, 3.1.3.2, 3.6.1.9
   H2O + UDP => H+ + Phosphate + UMP  (endoplasmic reticulum)
   KEGG R00155; MetaNetX MNXR101931

113. Nucleoside-diphosphatase (UDP), extracellular, EC 3.6.1.6, 3.6.1.5, 3.1.3.2, 3.6.1.9
   H2O + UDP => H+ + Phosphate + UMP  (extracellular space)
   Genes: CANT1
   KEGG R00155; MetaNetX MNXR101931

114. 5'-nucleotidase (UMP), extracellular, EC 3.1.3.5
   H2O + UMP => Phosphate + Uridine  (extracellular space)
   Genes: NT5E
   Rhea 29362, 29360; KEGG R00963; MetaNetX MNXR102032

115. Nucleoside-diphosphatase (UDP), Golgi apparatus, EC 3.6.1.6, 3.6.1.5, 3.1.3.2, 3.6.1.9
   H2O + UDP => H+ + Phosphate + UMP  (golgi apparatus)
   Genes: ENTPD4
   KEGG R00155; MetaNetX MNXR101931

116. Nucleoside-diphosphatase (UTP), extracellular, EC 3.6.1.39, 3.6.1.5, 3.1.3.2, 3.6.1.15
   H2O + UTP => H+ + Phosphate + UDP  (extracellular space)
   Genes: CANT1
   KEGG R00159; MetaNetX MNXR101933

117. Nucleoside-diphosphate kinase (ATP:GDP), EC 2.7.4.6
   ATP + GDP <=> ADP + GTP  (cytosol)
   Genes: (NME1 and NME2) or (NME1 and NME2) or NME6 or NME7 or NME3 or NME7
   Rhea 27689, 27686; KEGG R00330; MetaNetX MNXR96119

118. Nucleoside-diphosphate kinase (ATP dIDP), EC 2.7.4.6
   ATP + DIDP; 2'-deoxyinosine-5'-diphosphate(3-) <=> ADP + DITP(4-)  (cytosol)
   Genes: NME6 or NME7 or (NME1 and NME2) or NME3 or NME7 or (NME2 and NME1)
   Rhea 30940, 30941; KEGG R03530; MetaNetX MNXR101934

119. Nucleoside triphosphate pyrophosphorylase (ditp), EC 3.6.1.66, 3.6.1.-
   DITP(4-) + H2O => DIMP C10H12N4O7P + H+ + Diphosphate  (cytosol)
   Genes: ITPA or ITPA
   Rhea 28343, 28342; KEGG R03531; MetaNetX MNXR102050

120. 5'-nucleotidase (dIMP)
   DIMP C10H12N4O7P + H2O => Deoxyinosine + Phosphate  (cytosol)
   Genes: NT5C
   Rhea 29386, 29384; MetaNetX MNXR102031

121. Nucleoside-diphosphate kinase (ATP:dIDP), mitochondrial, EC 2.7.4.6
   ATP + DIDP; 2'-deoxyinosine-5'-diphosphate(3-) <=> ADP + DITP(4-)  (mitochondria)
   Genes: NME4
   Rhea 30940, 30941; KEGG R03530; MetaNetX MNXR101934

122. Nucleoside-diphosphate kinase (ATP:dIDP), nuclear, EC 2.7.4.6
   ATP + DIDP; 2'-deoxyinosine-5'-diphosphate(3-) <=> ADP + DITP(4-)  (nucleus)
   Genes: (NME2 and NME1) or (NME2 and NME1)
   Rhea 30940, 30941; KEGG R03530; MetaNetX MNXR101934

123. Nucleoside-diphosphate kinase (ATP:GDP), mitochondrial, EC 2.7.4.6
   ATP + GDP <=> ADP + GTP  (mitochondria)
   Genes: NME4
   Rhea 27689, 27686; KEGG R00330; MetaNetX MNXR96119

124. Nucleoside-diphosphate kinase (ATP:GDP), nuclear, EC 2.7.4.6
   ATP + GDP <=> ADP + GTP  (nucleus)
   Genes: (NME2 and NME1) or (NME2 and NME1)
   Rhea 27689, 27686; KEGG R00330; MetaNetX MNXR96119

125. Nucleoside-diphosphate kinase (ATP:UDP), EC 2.7.4.6
   ATP + UDP <=> ADP + UTP  (cytosol)
   Genes: (NME1 and NME2) or (NME1 and NME2) or NME3 or NME6 or NME7 or NME7
   Rhea 25101, 25098; KEGG R00156; MetaNetX MNXR101935

126. CTP synthase  NH3, EC 6.3.4.2
   ATP + Ammonium + UTP => ADP + CTP + 2 H+ + Phosphate  (cytosol)
   Genes: CTPS1
   Rhea 16597, 16599; KEGG R00571; MetaNetX MNXR96944

127. UMP kinase (UTP)
   UMP + UTP <=> 2 UDP  (cytosol)
   Genes: CMPK1
   MetaNetX MNXR105120

128. ATP:UDP phosphotransferase, mitochondria, EC 2.7.4.6
   ATP + UDP <=> ADP + UTP  (mitochondria)
   Genes: NME4
   Rhea 25101, 25098; KEGG R00156; MetaNetX MNXR101935

129. Nucleoside-diphosphate kinase (ATP:UDP), nuclear, EC 2.7.4.6
   ATP + UDP <=> ADP + UTP  (nucleus)
   Genes: (NME1 and NME2) or (NME2 and NME1)
   Rhea 25101, 25098; KEGG R00156; MetaNetX MNXR101935

130. UMP kinase (UTP),nuclear
   UMP + UTP <=> 2 UDP  (nucleus)
   Genes: CMPK1
   MetaNetX MNXR105120

131. ATP:dTDP phosphotransferase, mitochondria, EC 2.7.4.6
   ATP + DTDP <=> ADP + DTTP  (mitochondria)
   Genes: NME4
   Rhea 27682, 27684; KEGG R02093; MetaNetX MNXR101937

132. Nucleoside-diphosphate kinase (ATP:dTDP), nuclear, EC 2.7.4.6
   ATP + DTDP <=> ADP + DTTP  (nucleus)
   Genes: (NME1 and NME2) or (NME1 and NME2)
   Rhea 27682, 27684; KEGG R02093; MetaNetX MNXR101937

133. Nucleoside-diphosphate kinase (ATP:dUDP), nuclear, EC 2.7.4.6
   ATP + DUDP <=> ADP + DUTP  (nucleus)
   Genes: (NME1 and NME2) or (NME2 and NME1)
   Rhea 28584, 28583; KEGG R02331; MetaNetX MNXR101938

134. DUTP diphosphatase, nuclear, EC 3.6.1.-, 3.6.1.23, 3.6.1.9
   DUTP + H2O => DUMP + H+ + Diphosphate  (nucleus)
   Genes: DUT
   Rhea 10251, 10249; KEGG R02100; MetaNetX MNXR97822

135. ATP:dCDP phosphotransferase, mitochondria, EC 2.7.4.6
   ATP + DCDP <=> ADP + DCTP  (mitochondria)
   Genes: NME4
   Rhea 27678, 27681; KEGG R02326; MetaNetX MNXR101939

136. 5'-nucleotidase (dGMP), EC 3.1.3.5, 3.1.3.89
   DGMP + H2O => Deoxyguanosine + Phosphate  (cytosol)
   Genes: NT5C2 or NT5C
   Rhea 29382, 29380; KEGG R01968; MetaNetX MNXR102038

137. Nucleoside-triphosphatase (GTP), EC 3.6.1.5, 3.6.5.5, 3.6.1.15, 3.6.5.3, 3.6.5.1, 3.6.5.2, 3.6.5.6, 3.6.5.4
   GTP + H2O => GDP + H+ + Phosphate  (extracellular space)
   Genes: CANT1
   Rhea 19669, 19671; KEGG R00335; MetaNetX MNXR102043

138. Nucleoside triphosphate pyrophosphorylase (xtp), EC 3.6.1.66, 3.6.1.-
   H2O + XTP => H+ + Diphosphate + Xanthosine 5'-phosphate  (cytosol)
   Genes: ITPA or ITPA
   Rhea 28613, 28610; KEGG R02720; MetaNetX MNXR102051

139. 5'-nucleotidase (UMP), mitochondrial, EC 3.1.3.5
   H2O + UMP => Phosphate + Uridine  (mitochondria)
   Genes: NT5M
   Rhea 29362, 29360; KEGG R00963; MetaNetX MNXR102032

140. 5'-nucleotidase (CMP), extracellular, EC 3.1.3.5, 3.1.3.91
   CMP + H2O => Cytidine + Phosphate  (extracellular space)
   Genes: NT5E
   Rhea 29370, 29368; KEGG R00511; MetaNetX MNXR102034

141. 5'-nucleotidase (AMP), EC 3.1.3.5
   AMP + H2O => Adenosine + Phosphate  (cytosol)
   Genes: NT5C1B or NT5C2 or NT5C1B
   Rhea 29376, 29378; KEGG R00183; MetaNetX MNXR102037

142. Adenosine kinase, EC 2.7.1.74, 2.7.1.20
   Adenosine + ATP => ADP + AMP + H+  (cytosol)
   Genes: ADK or ADK
   Rhea 20827, 20824; KEGG R00185; MetaNetX MNXR95456

143. 5'-nucleotidase (AMP), extracellular, EC 3.1.3.5
   AMP + H2O => Adenosine + Phosphate  (extracellular space)
   Genes: NT5E
   Rhea 29376, 29378; KEGG R00183; MetaNetX MNXR102037

144. Adenosine deaminase, extracellular, EC 3.5.4.4
   Adenosine + H2O + H+ => Inosine + Ammonium  (extracellular space)
   Genes: ADA
   Rhea 24411, 24408; KEGG R01560; MetaNetX MNXR95432

145. 3',5'-cyclic-nucleotide phosphodiesterase,Golgi, EC 3.1.4.53, 3.1.4.17
   CAMP + H2O => AMP + H+  (golgi apparatus)
   Genes: PDE10A
   Rhea 25278, 25280; KEGG R00191; MetaNetX MNXR95886

146. 3',5'-cyclic-nucleotide phosphodiesterase, Golgi, EC 3.1.4.35, 3.1.4.17
   3',5'-Cyclic GMP + H2O => GMP + H+  (golgi apparatus)
   Genes: PDE10A
   Rhea 16957, 16958; KEGG R01234; MetaNetX MNXR100078

147. Guanosine 3',5'-cyclic phosphate 5'-nucleotidohydrolase, nucleus, EC 3.1.4.35, 3.1.4.17
   3',5'-Cyclic GMP + H2O => GMP + H+  (nucleus)
   Genes: PDE9A
   Rhea 16957, 16958; KEGG R01234; MetaNetX MNXR100078

148. Sulfate adenylyltransferase, EC 2.7.7.4
   ATP + H+ + Sulfate => Adenosine 5'-phosphosulfate + Diphosphate  (cytosol)
   Genes: PAPSS2 or PAPSS1
   Rhea 18135, 18134; KEGG R00529; MetaNetX MNXR104240

149. Adenylyl-sulfate kinase, EC 2.7.1.25
   Adenosine 5'-phosphosulfate + ATP => ADP + H+ + 3'-Phosphoadenylyl sulfate  (cytosol)
   Genes: PAPSS2 or PAPSS1
   Rhea 24155, 24152; KEGG R00509; MetaNetX MNXR95159

150. 3'-Phospho-5'-adenylyl sulfate 3'-phosphohydrolase, EC 3.1.3.7
   H2O + 3'-Phosphoadenylyl sulfate => Adenosine 5'-phosphosulfate + Phosphate  (cytosol)
   Genes: BPNT1
   KEGG R00508; MetaNetX MNXR96322

151. UMP kinase (mitochondrial, ATP), EC 2.7.4.4, 2.7.4.22, 2.7.4.14
   ATP + UMP <=> ADP + UDP  (mitochondria)
   Rhea 24400, 24402; KEGG R00158; MetaNetX MNXR105118

152. UMP kinase  nuclear, EC 2.7.4.4, 2.7.4.22, 2.7.4.14
   ATP + UMP <=> ADP + UDP  (nucleus)
   Genes: CMPK1
   Rhea 24400, 24402; KEGG R00158; MetaNetX MNXR105118

153. UMP kinase, EC 2.7.4.4, 2.7.4.22, 2.7.4.14
   ATP + UMP <=> ADP + UDP  (cytosol)
   Genes: CMPK1
   Rhea 24400, 24402; KEGG R00158; MetaNetX MNXR105118

154. UMP kinase (GTP)
   GTP + UMP <=> GDP + UDP  (cytosol)
   Genes: CMPK1
   MetaNetX MNXR105121

155. UMP kinase (GTP),nuclear
   GTP + UMP <=> GDP + UDP  (nucleus)
   Genes: CMPK1
   MetaNetX MNXR105121

156. Thymidine kinase (ATP:thymidine), EC 2.7.1.145, 2.7.1.21
   ATP + Thymidine => ADP + DTMP + H+  (cytosol)
   Genes: TK2 or TK1
   Rhea 19130, 19132; KEGG R01567; MetaNetX MNXR104885

157. Thioredoxin reductase  NADPH, EC 1.8.1.9, 1.6.4.5
   H+ + NADPH + Oxidized thioredoxin => NADP+ + Reduced thioredoxin  (mitochondria)
   Genes: TXNRD3 or TXNRD2 or TXNRD2 or TXNRD2
   KEGG R02016; MetaNetX MNXR104766

158. Deoxyadenosine deaminase, EC 3.5.4.4
   Deoxyadenosine + H2O + H+ => Deoxyinosine + Ammonium  (cytosol)
   Genes: ADA
   Rhea 28193, 28190; KEGG R02556; MetaNetX MNXR97076

159. Deoxyadenosine kinase, EC 2.7.1.74, 2.7.1.145, 2.7.1.76
   ATP + Deoxyadenosine => ADP + DAMP + H+  (cytosol)
   Rhea 23455, 23452; KEGG R02089; MetaNetX MNXR97079

160. 5'-nucleotidase (dAMP), EC 3.1.3.5, 3.1.3.89
   DAMP + H2O => Deoxyadenosine + Phosphate  (cytosol)
   Genes: NT5C2
   Rhea 29371, 29374; KEGG R02088; MetaNetX MNXR102036

161. Deoxyuridine kinase (ATP:Deoxyuridine), mitochondrial, EC 2.7.1.145, 2.7.1.21
   ATP + Deoxyuridine => ADP + DUMP + H+  (mitochondria)
   Genes: TK2
   Rhea 28209, 28206; KEGG R02099; MetaNetX MNXR97817

162. 5'-nucleotidase (dUMP),mitochondrial, EC 3.1.3.5, 3.1.3.89
   DUMP + H2O => Deoxyuridine + Phosphate  (mitochondria)
   Genes: NT5M
   Rhea 29358, 29355; KEGG R02102; MetaNetX MNXR102028

163. Uridylate kinase (dUMP), mitochondrial, EC 2.7.4.13, 2.7.4.4, 2.7.4.9
   ATP + DUMP <=> ADP + DUDP  (mitochondria)
   Rhea 30658, 30655; KEGG R02098; MetaNetX MNXR105160

164. ATP:dUDP phosphotransferase, mitochondria, EC 2.7.4.6
   ATP + DUDP <=> ADP + DUTP  (mitochondria)
   Genes: NME4
   Rhea 28584, 28583; KEGG R02331; MetaNetX MNXR101938

165. DUTP diphosphatase, EC 3.6.1.-, 3.6.1.23, 3.6.1.9
   DUTP + H2O => DUMP + H+ + Diphosphate  (mitochondria)
   Genes: DUT
   Rhea 10251, 10249; KEGG R02100; MetaNetX MNXR97822

166. 5'-nucleotidase (dTMP), mitochondrial, EC 3.1.3.35, 3.1.3.89, 3.1.3.5
   DTMP + H2O => Phosphate + Thymidine  (mitochondria)
   Genes: NT5M
   Rhea 11081, 11083; KEGG R01569; MetaNetX MNXR102035

167. Thymidine kinase (ATP:thymidine), EC 2.7.1.145, 2.7.1.21
   ATP + Thymidine => ADP + DTMP + H+  (mitochondria)
   Genes: TK2
   Rhea 19130, 19132; KEGG R01567; MetaNetX MNXR104885

Genes: CMPK1, AK5, ADA, AK1, AK7, AK2, AK4, AK3, ADCY8, ADCY6, ADCY10, ADCY5, ADCY2, ADCY7, ADCY1, ADCY3, ADCY9, ADCY4, ADK, NUDT5, NUDT9, PAPSS2, PAPSS1, ADSL, ADSS1, ADSS2, AMPD2, AMPD3, AMPD1, NUDT2, ENTPD5, ENTPD2, ENTPD3, ENTPD1, ENTPD6, CTPS1, UCK1, UCK2, AICDA, BPNT1, DCK, GUK1, DGUOK, DTYMK, TK1, TK2, PNP, UPP2, DUT, GMPR2, GMPR, GMPS, GUCY2C, NPR2, NPR1, GUCY1B2, GUCY1A2, GUCY2D, GUCY1A1, GUCY2F, GUCY1B1, IMPDH2, IMPDH1, NME3, NME2, NME1, NME7, NME6, NME4, CANT1, ENTPD4, NT5C2, NT5C, NT5E, ITPA, NT5M, NT5C1B, PDE4C, PDE1C, PDE4B, PDE3A, PDE3B, PDE8A, PDE1A, PDE2A, PDE7B, PDE11A, PDE10A, PDE7A, PDE4A, PDE8B, PDE4D, PDE1B, PDE9A, PDE6A, PDE6B, PDE6H, PDE5A, PDE6C, PDE6G, PDE6D, RRM1, RRM2, TYMS, TXNRD1, TXNRD3, TXNRD2